Pathway: protoporphyrin-IX biosynthesis
Organism: Candida glabrata (strain ATCC 2001 / BCRC 20586 / JCM 3761 / NBRC 0622 / NRRL Y-65 / CBS 138) (Yeast) (Nakaseomyces glabratus)

Class: Porphyrin-containing compound metabolism

Sub-pathway: 5-aminolevulinate from glycine
Step 1 of 1: 5-aminolevulinate synthase, mitochondrial, gene HEM1 (CAGL0B02607g), UniProt Q6FXE3, EC 2.3.1.37
  succinyl-CoA + glycine + H(+) = 5-aminolevulinate + CO2 + CoA [RHEA:12921]
  Cofactors: pyridoxal 5'-phosphate
  Location: Mitochondrion matrix
  Function: Catalyzes the synthesis of 5-aminolevulinate (ALA) from succinyl-CoA and glycine, the first and rate-limiting step in heme biosynthesis.
  Evidence for the pathway: by similarity

Sub-pathway: coproporphyrinogen-III from 5-aminolevulinate
Step 1 of 4: Delta-aminolevulinic acid dehydratase, gene HEM2 (CAGL0D06138g), UniProt O42768, EC 4.2.1.24
  2 5-aminolevulinate = porphobilinogen + 2 H2O + H(+) [RHEA:24064] PMID:9654753
  Cofactors: Zn(2+)
Step 2 of 4: Porphobilinogen deaminase, gene HEM3 (CAGL0J09680g), UniProt Q6FNR4, EC 2.5.1.61
  4 porphobilinogen + H2O = hydroxymethylbilane + 4 NH4(+) [RHEA:13185]
  Cofactors: dipyrromethane
  Function: Tetrapolymerization of the monopyrrole PBG into the hydroxymethylbilane pre-uroporphyrinogen in several discrete steps.
